Organism: Nautilia profundicola (strain ATCC BAA-1463 / DSM 18972 / AmH)

Sub-pathway: N(2)-acetyl-L-ornithine from L-glutamate
Step 2 of 4: Acetylglutamate kinase, gene argB (NAMH_0792), UniProt B9L987, EC 2.7.2.8
  N-acetyl-L-glutamate + ATP = N-acetyl-L-glutamyl 5-phosphate + ADP [RHEA:14629]
  Location: Cytoplasm
  Evidence for the pathway: by sequence model

Pathway: L-arginine biosynthesis (amino-acid biosynthesis) in Nautilia profundicola (strain ATCC BAA-1463 / DSM 18972 / AmH).
